triciribine
organism not stated, Comparative Toxicogenomics Database, MeSH C023764

Triciribine results in increased activity of protein modified form:
- NOTCH1 (PMID 19382889)

Effects on cell and tissue processes:
- triciribine results in decreased activation of protein kinase B activity (PMID 29117515)
